Organism: Mycobacterium leprae (strain TN)

Sub-pathway: (S)-dihydroorotate from bicarbonate
Step 1 of 3: Carbamoyl phosphate synthase small chain, gene carA (ML0535), UniProt Q9CCR3, EC 6.3.5.5
  hydrogencarbonate + L-glutamine + 2 ATP + H2O = carbamoyl phosphate + L-glutamate + 2 ADP + phosphate + 2 H(+) [RHEA:18633]
  L-glutamine + H2O = L-glutamate + NH4(+) [RHEA:15889]
  Evidence for the pathway: by sequence model
Step 1 of 3: Carbamoyl phosphate synthase large chain, gene carB (ML0536), UniProt Q9CCR2, EC 6.3.4.16, 6.3.5.5
  hydrogencarbonate + L-glutamine + 2 ATP + H2O = carbamoyl phosphate + L-glutamate + 2 ADP + phosphate + 2 H(+) [RHEA:18633]
  hydrogencarbonate + NH4(+) + 2 ATP = carbamoyl phosphate + 2 ADP + phosphate + 2 H(+) [RHEA:18029]
  Cofactors: Mg(2+), Mn(2+)
  Function: Large subunit of the glutamine-dependent carbamoyl phosphate synthetase (CPSase). CPSase catalyzes the formation of carbamoyl phosphate from the ammonia moiety of glutamine, carbonate, and phosphate donated by ATP, constituting the first step of 2 biosynthetic pathways, one leading to arginine and/or urea and the other to pyrimidine nucleotides. The large subunit (synthetase) binds the substrates ammonia (free or transferred from glutamine from the small subunit), hydrogencarbonate and ATP and carries out an ATP-coupled ligase reaction, activating hydrogencarbonate by forming carboxy phosphate which reacts with ammonia to form carbamoyl phosphate.
  Evidence for the pathway: by sequence model
Step 2 of 3: Aspartate carbamoyltransferase catalytic subunit, gene pyrB (ML0532), UniProt Q9CCR5, EC 2.1.3.2
  carbamoyl phosphate + L-aspartate = N-carbamoyl-L-aspartate + phosphate + H(+) [RHEA:20013]
  Evidence for the pathway: by sequence model
Step 3 of 3: Dihydroorotase, gene pyrC (ML0533), UniProt Q9CCR4, EC 3.5.2.3
  (S)-dihydroorotate + H2O = N-carbamoyl-L-aspartate + H(+) [RHEA:24296]
  Cofactors: Zn(2+)
  Function: Catalyzes the reversible cyclization of carbamoyl aspartate to dihydroorotate.
  Evidence for the pathway: by sequence model

Sub-pathway: orotate from (S)-dihydroorotate (quinone route)
Step 1 of 1: Dihydroorotate dehydrogenase (quinone), gene pyrD (ML1293), UniProt P46727, EC 1.3.5.2
  (S)-dihydroorotate + a quinone = orotate + a quinol [RHEA:30187]
  Cofactors: FMN
  Location: Cell membrane; Peripheral membrane protein
  Function: Catalyzes the conversion of dihydroorotate to orotate with quinone as electron acceptor.

Sub-pathway: UMP from orotate
Step 1 of 2: Orotate phosphoribosyltransferase, gene pyrE (ML2487), UniProt Q9CB28, EC 2.4.2.10
  orotidine 5'-phosphate + diphosphate = orotate + 5-phospho-alpha-D-ribose 1-diphosphate [RHEA:10380]
  Cofactors: Mg(2+)
  Function: Catalyzes the transfer of a ribosyl phosphate group from 5-phosphoribose 1-diphosphate to orotate, leading to the formation of orotidine monophosphate (OMP).
  Evidence for the pathway: by sequence model
Step 2 of 2: Orotidine 5'-phosphate decarboxylase, gene pyrF (ML0537), UniProt Q9CCR1, EC 4.1.1.23
  orotidine 5'-phosphate + H(+) = UMP + CO2 [RHEA:11596]

Pathway: UMP biosynthesis via de novo pathway (pyrimidine metabolism) in Mycobacterium leprae (strain TN).
